Causal activity model. Organism: Danio rerio.

1. activity of gsr [mutant phenotype: PMID 32505743]
   is causally upstream of or within cell redox homeostasis [mutant phenotype: PMID 32505743]
2. activity of gclm [mutant phenotype: PMID 32505743]
   is causally upstream of or within cell redox homeostasis [mutant phenotype: PMID 32505743]
3. activity of abcc2 [mutant phenotype: PMID 32505743]
   is causally upstream of or within cell redox homeostasis [mutant phenotype: PMID 32505743]

Gene products: abcc2, gclm, gsr

Model: redox homeostasis enabled by gsr Drer, gclm Dre, and abcc2 Dre